Organisms with evidence: Pseudomonas aeruginosa, Kitasatospora phosalacinea
Source: MetaCyc
The source copy stores no step order; order and directions below are inferred from shared metabolites.

Steps:
1. L-alanyl-[AmbB non-ribosomal peptide synthase] + an ambE non-ribosomal peptide synthase => L-alanyl-[AmbE non-ribosomal peptide synthase] + an AmbB non-ribosomal peptide synthase (EC 2.3.1.-)
   enzyme: L-alanyl-[Amb}:[ambE] alanyltransferase [Pseudomonas aeruginosa], encoded by ambB (PA2305)
   follows step 7, 2, 4
2. L-alanyl-[AmbE non-ribosomal peptide synthase] + L-alanyl-L-glutamyl-[AmbE non-ribosomal peptide synthase] => L-alanyl-L-glutamyl-L-alanyl--[AmbE non-ribosomal peptide synthase] + an ambE non-ribosomal peptide synthase + H+ (EC 2.3.1.-)
   enzyme: L-alanyl-L-glutamyl-[AmbE]:L-alanyl[AmbB] L-alanyl-L-glutamyltransferase [Pseudomonas aeruginosa], encoded by ambE (PA2302)
   follows step 10
3. L-alanyl-L-glutamyl-L-alanyl--[AmbE non-ribosomal peptide synthase] => L-alanyl-(2S,3E)-amino-4-methoxy-but-3-enoyl-L-alanyl-[AmbE non-ribosomal peptide synthase]
   no enzyme is linked to this step in the database
4. L-alanyl-(2S,3E)-amino-4-methoxy-but-3-enoyl-L-alanyl-[AmbE non-ribosomal peptide synthase] + H2O => L-alanyl-(2S,3E)-amino-4-methoxy-but-3-enoyl-L-alanine + an ambE non-ribosomal peptide synthase + H+
   enzyme: L-alanyl-(2S,3E)-amino-4-methoxy-but-3-enoyl-L-alanine-[NRPS] thioesterase [Pseudomonas aeruginosa], encoded by ambE (PA2302)
5. L-alanyl-(2S,3E)-amino-4-methoxy-but-3-enoyl-L-alanine + 2 H2O => (2S,3E)-2-amino-4-methoxy-but-3-enoate + 2 L-alanine
   no enzyme is linked to this step in the database
6. L-alanine + ATP + H+ => (L-alanyl)adenylate + diphosphate
   enzyme: L-alanine adenylyltransferase [Kitasatospora phosalacinea], encoded by phsB (A0A0M3WP24)
7. (L-alanyl)adenylate + an AmbB non-ribosomal peptide synthase => L-alanyl-[AmbB non-ribosomal peptide synthase] + AMP + H+
   enzyme: L-alanine--[alanyl-carrier-protein] ligase AmbB [Pseudomonas aeruginosa], encoded by ambB (PA2305)
   follows step 10, 1
8. L-glutamate + ATP + H+ => (L-glutamyl)adenylate + diphosphate
   enzyme: AmbE non-ribosomal peptide synthase [Pseudomonas aeruginosa], encoded by ambE (PA2302)
9. (L-glutamyl)adenylate + an ambE non-ribosomal peptide synthase => L-glutamyl-[ambE non-ribosomal peptide synthase] + AMP + H+
   enzyme: AmbE non-ribosomal peptide synthase [Pseudomonas aeruginosa], encoded by ambE (PA2302)
   follows step 2, 4
10. L-alanyl-[AmbB non-ribosomal peptide synthase] + L-glutamyl-[ambE non-ribosomal peptide synthase] => L-alanyl-L-glutamyl-[AmbE non-ribosomal peptide synthase] + an AmbB non-ribosomal peptide synthase + H+ (EC 2.3.1.-)
   enzyme: L-alanyl-[AmbB]:L-glutamyl-[AmbE] L-alanyltransferase [Pseudomonas aeruginosa], encoded by ambE (PA2302)
   follows step 7

Genes (3): ambB, ambE, phsB

This is the pathway (2S,3E)-2-amino-4-methoxy-but-3-enoate biosynthesis

Identifier: PWY-7907
Synonyms: L-2-amino-4-methoxy-trans-3-butenoic acid biosynthesis,4-methoxyvinylglycine biosynthesis
Pathway class: Toxin Biosynthesis
Expected taxonomic range: Bacteria
